Drug group: Pardoprunox
KEGG drug group DG01324

## Class
* Neuropsychiatric agent
* DG01483  5-HT1A-receptor agonist

## Members
* D09397  Pardoprunox (USAN/INN)
* D09366  Pardoprunox hydrochloride (USAN)
